Caption: Model depicting viral suppression by PERK-eIF2α pathway activation during TGEV infection. TGEV infection induces ER stress by activating all three UPR signaling pathways (ATF6, IRE1, and PERK). Phosphorylation of eIF2α by PERK activation attenuates global protein synthesis, which decreases the levels of cytoplasm IκBα and leads to reduced inhibition of IκBα on NF-κB, promoting IFN-α/β production. The stalled translation and IFN-α/β production negatively regulate TGEV replication. The arrows indicate activation, and the blunt-ended lines indicate inhibition.
Paper: The PERK Arm of the Unfolded Protein Response Negatively Regulates Transmissible Gastroenteritis Virus Replication by Suppressing Protein Translation and Promoting Type I Interferon Production. Mei Xue, et al. J Virol. 2018 Aug 1;92(15):e00431-18. PMC6052291, F10
Pathway figure: Model depicting viral suppression by PERK-eIF2A pathway activation during TGEV infection
